MNXR101822: Beta-N-acetylhexosaminidase, lysosomal

Reaction: (a-D-mannosyl)2-b-D-mannosyl-N-acetylglucosamine + N-acetyl-D-glucosamine = Keratan sulfate I, degradation product 41 + H2O
Not balanced or not checked.

The same reaction in each source database:
- BiGG NACHEX22ly (Beta-N-acetylhexosaminidase, lysosomal): N-Acetyl-D-glucosamine + (alpha-D-mannosyl)2-beta-D-mannosyl-N-acetylglucosamine = H2O H2O + Keratan sulfate I, degradation product 41
